Bpnt1, 3'(2'), 5'-bisphosphate nucleotidase 1 (Rattus norvegicus)
============================================================

Lipid-related gene in the LIPID MAPS Proteome Database (LMP012705). Gene ID 64473. UniProt Q9Z1N4.

Synonyms: Sal3;
Alternate names: 3'(2'),5'-bisphosphate nucleotidase 1; PIP; scHAL2 analogous 3; PAP-inositol 1,4-phosphatase; PAP-inositol-1,4-phosphatase; bisphosphate 3'-nucleotidase 1;
Map Location: 13q26
EC Number: 3.1.3.7
Catalytic Activity: Adenosine 3',5'-bisphosphate + H(2)O = adenosine 5'-phosphate + phosphate.
Cofactor: Name=Mg(2+); Xref=ChEBI:CHEBI:18420;
Enzyme Regulation: Uncompetitive inhibition by micromolar concentrations of lithium. Competitive inhibition by inositol 1,4- bisphosphate. Inhibited by calcium ions
Function: Converts adenosine 3'-phosphate 5'-phosphosulfate (PAPS) to adenosine 5'-phosphosulfate (APS) and 3'(2')-phosphoadenosine 5'- phosphate (PAP) to AMP. Has 1000-fold lower activity towards inositol 1,4-bisphosphate (Ins(1,4)P2) and inositol 1,3,4- trisphosphate (Ins(1,3,4)P3), but does not hydrolyze Ins(1)P, Ins(3,4)P2, Ins(1,3,4,5)P4 or InsP6
Similarity: Belongs to the inositol monophosphatase family
Tissue Specificity: Highly expressed in heart, brain, spleen, lung, liver, skeletal muscle, kidney and testis
KEGG pathways: Metabolic pathways; Sulfur metabolism
Reactome pathways: Biological oxidations; Cytosolic sulfonation of small molecules; Metabolism; Phase II conjugation
GO function: 3'(2'),5'-bisphosphate nucleotidase activity (IDA); inositol-1,4-bisphosphate 1-phosphatase activity (IDA); magnesium ion binding (IDA)
GO process: dephosphorylation (IDA); phosphatidylinositol phosphorylation (IEA)
GO component: extracellular vesicular exosome (IEA)
Domains: Inositol monophosphatase, conserved site; Inositol monophosphatase, metal-binding site; Inositol_monophosphatase